CYGB: pathway-derived functional interactions
Reactome functional interaction network. Organism: Homo sapiens.

CYGB is acted on by [activation] CYB5B.